*Valine, leucine, and isoleucine biosynthesis in Trypanosoma cruzi Dm28c
Subsystem of iIS312, a genome-scale metabolic model of Trypanosoma cruzi Dm28c. It holds 3 reactions and 3 genes.

1. Leucyl-tRNA synthetase, EC 6.1.1.4
   ATP C10H12N5O13P3 + L-Leucine + TRNA(Leu) → AMP C10H12N5O7P + L-Leucyl-tRNA(Leu) + Diphosphate  (cytosol)
   Genes: TCDM_08673

2. Isoleucyl-tRNA synthetase, EC 6.1.1.5
   ATP C10H12N5O13P3 + L-Isoleucine + TRNA(Ile) → AMP C10H12N5O7P + L-Isoleucyl-tRNA(Ile) + Diphosphate  (cytosol)
   Genes: TCDM_03509

3. Valyl-tRNA synthetase, EC 6.1.1.9
   ATP C10H12N5O13P3 + TRNA(Val) + L-Valine → AMP C10H12N5O7P + Diphosphate + L-Valyl-tRNA(Val)  (cytosol)
   Genes: TCDM_14317